A drug group

Class:
Antineoplastic
DG01918  Tyrosine kinase inhibitor
DG01917  Receptor tyrosine kinase inhibitor

Name of this drug group: Tasurgratinib
KEGG drug group DG03234

Members:
D12404  Tasurgratinib (INN)
D12405  Tasurgratinib succinate (JAN)  <JP>
